# Rangap1 (RAN GTPase activating protein 1)

Organism: Mus musculus
Source: PhosphoSitePlus regulatory sites

Modified sites with a known effect (1):
- K526 sumoylation: LIHMGLLkSEDKIKA | domain RanGAP1_C | function: sumoylation; intracellular localization | PMID 15931224; 9442102

Protein type: GAP; GAP, Ras
UniProt: P46061
